MIRLET7F1 (Homo sapiens): relations recorded in Comparative Toxicogenomics Database

MIRLET7F1 is affected by sodium arsenite [PMID 28972549].